Transport systems of one family in the Transporter Classification Database (Porters (uniporters, symporters, antiporters)).

Exporter, ArsG, of 234 aas and 6 TMSs, specific for trivalent organoarsenicals, 3-amino-4-hydroxybenzene arsonate, HAPA(III) and 3-amino-benzene arsonate, pAsA(III), both of which are aromatic aminobenezylarsenicals (Chen et al. 2019). These compounds are derived from rosarsone (3-nitro-4-hydrolybenzenearsenate or Rox(V)) and nitarsone (3-nitrobenzene arsenate (Nit(V), respectively both used in feed for domestic animals such as chickens to counteract the disease, coccidiosis and improve feed efficiency (Chen et al. 2019). This system has been incorrectly annotated in the UniProt and NCBI protein databases as the "cytochrome c biogenesis protein transmembrane region", and the "sulfite exporter TauE/SafE family protein", respectively.
  Example: ArsG of Shewanella putrefaciens
  Protein: E6XPK2 - Cytochrome c biogenesis protein transmembrane region - Shewanella putrefaciens (strain 200) - 6 TMS

Uncharacterized protein of 242 aas and 6 TMSs, annotated incorrectly as a sulfite exporter of the TauE/SafE (TSUP) family
  Example: UP of Salipaludibacillus agaradhaerens
  Protein: WP_078577287.1 - sulfite exporter TauE/SafE family protein - Salipaludibacillus agaradhaerens - 6 TMS

Uncharacterized protein of 250 aas and 6 TMSs
  Example: UP of Stenotrophomonas rhizophila
  Protein: AXQ50893.1 - hypothetical protein DZC31_29790 (plasmid) - Stenotrophomonas rhizophila - 6 TMS

Uncharacterized protein of 245 aas and 6 TMSs.
  Example: UP of Lysinibacillus sphaericus
  Protein: WP_036225146.1 - sulfite exporter TauE/SafE family protein - Lysinibacillus sphaericus - 6 TMS

Uncharacterized protein of 236 aas and 6 TMSs.
  Example: UP of Flavobacteriaceae bacterium BH-SD17
  Protein: WP_123898938.1 - sulfite exporter TauE/SafE family protein - Flavobacteriaceae bacterium BH-SD17 - 6 TMS

Uncharacterized protein of 235 aas and 6 TMSs.
  Example: UP of Candidatus Omnitrophica bacterium (marine sediment metagenome)
  Protein: RKY32654.1 - hypothetical protein DRP74_02120 - Candidatus Omnitrophica bacterium - 6 TMS

Uncharacterized protein of 242 aas and 6 TMSs
  Example: UP of Methanosarcinales archaeon (oil metagenome)
  Protein: RZN41577.1 - hypothetical protein EF813_02410 - Methanosarcinales archaeon - 6 TMS

Name of this entry: The Aminobenzyl Carbon-arsenic Defining Exporter (ABCDE) Family (TC 2.A.131).